Organism: Homo sapiens
Source: DEPOD

Protein substrates and sites (5):
- MAPK1 (mitogen-activated protein kinase 1): (in vitro and in vivo); PMID 11988087, 9030581, 18296638
- MAPK14 (mitogen-activated protein kinase 14): (in vivo); PMID 11988087, 9030581, 18296638
- MAPK3 (mitogen-activated protein kinase 3): (in vivo); PMID 11988087, 9030581, 18296638
- MAPK8 (mitogen-activated protein kinase 8): (in vivo); PMID 18296638
- MAPK9 (mitogen-activated protein kinase 9): (in vivo); PMID 18296638

Phosphatase: DUSP9 (dual specificity phosphatase 9)
